Somitogenesis

Organism: Homo sapiens
Source: Reactome R-HSA-9824272; GO: somitogenesis (GO:0001756)

Somites are bounded segments of mesenchyme that are periodically cleaved, or segmented, from the developing anterior paraxial mesoderm (Diaz-Cuadros et al. 2020). Somite formation is conceptualized using a clock and wavefront model (reviewed in Saga 2012). The clock is present in cells of the presomitic mesoderm and cycles between a permissive state in which segmentation can occur and a refractory state in which it cannot. The wavefront moves along the presomitic mesoderm and causes segmentation where and when it encounters cells in the permissive state, thus the size of the somites is determined by the periodicity of the clock and the migration speed of the wavefront.
The segmentation process is driven by WNY signaling, FGF signaling, and especially the Notch signaling (reviewed in Dunwoodie et al. 2009, Ferjentsik et al. 2009), Hubaud and Pourquie 2014). The intersection of posterior-anterior gradients of WNT and FGF signaling and an anterior-posterior gradient of retinoic acid signaling regulates the position of somite boundaries as perturbation of any of the gradients affects somite boundaries (reviewed in Gibb et al. 2010, Hubard and Pourquie et al. 2014). Thus WNT, FGF, and retinoic acid appear to form the wavefront, also called the determination front. Segmentation periodicity is controlled by HES7-mediated negative feedback loops in the Notch pathway, which constitute a molecular oscillator or segmentation clock (Bessho et al. 2003). Activation of LFNG expression by Notch and inhibition of Notch signaling by LFNG, possibly via regulation of the DLL3 ligand (Bochter et al. 2022), constitute another negative feedback loop that acts as a molecular oscillator (Dale et al. 2003, Falk et al. 2022). Clock oscillations are initiated in nascent presomitic mesoderm in the primitive streak of the gastrulating embryo (Falk et al. 2022) and posterior-to-anterior waves sweep to anterior paraxial mesoderm to regulate MESP2/RIPPLY2 expression to initiate segmentation. MESP2 activates expression of EPHA4 (Nakajima et al. 2006), an Eph receptor that participates in segment boundary formation. MESP2 also activates expression of RIPPLY2 (Morimoto et al. 2007), an inhibitor of TBX6 (Zhao et al. 2018). TBX6 is an activator of MESP2, therefore MESP2 indirectly inhibits its own expression via RIPPLY2.
Mutations in components of the segmentation clock, for example DLL3, MESP2, LFNG, and HES7, cause congenital vertebral defects in humans (Dunwoodie et al. 2009, Nóbrega et al. 2021).
Evidence (PubMed): 31915384, 29761784, 12783854, 22742849, 33572886, 25335437, 20724159, 16728472, 19608404, 19779553, 35686648, 12529645

Part of: Formation of paraxial mesoderm

Steps in order:

Step 1: TBX6 binds the MESP2 gene
Reaction: TBX6 + MESP2 gene -> TBX6:MESP2 gene
Compartment: nucleoplasm
TBX6 binds the enhancer region of the MESP2 gene (inferred from mouse homologs). NOTCH signaling strongly enhances activation of MESP2 by TBX6 (inferred from mouse homologs).
Where:
  TBX6:MESP2 gene = complex of TBX6, MESP2 gene
Follows, from another pathway: Expression of TBX6 in paraxial mesoderm (in Formation of paraxial mesoderm)
Next: step 2

Step 2: Expression of MESP2 in presomitic mesoderm
Reaction: MESP2 gene -> MESP2
Compartment: nucleoplasm
Positive regulators: TBX6:MESP2 gene (active unit: TBX6)
MESP2 is expressed in the presomitic mesoderm (Xi et al. 2017 and inferred from mouse homologs). TBX6 binds the MESP2 enhancer and is required for expression of MESP2 in paraxial mesoderm (inferred from mouse homologs). NOTCH signaling strongly enhances the activation of MESP2 by TBX6 (inferred from mouse homologs). FOXC1 and FOXC2 are also required for expression of MESP2 in paraxial mesoderm (inferred from mouse homologs).
Evidence (PubMed): 28178531
Next: step 6, step 3

Step 3: MESP2 binds the RIPPLY2 gene
Reaction: RIPPLY2 gene + MESP2 -> MESP2:RIPPLY2 gene
Compartment: nucleoplasm
MESP2 binds an E-box element within a 171 bp upstream enhancer of the RIPPLY2 gene that is conserved among mouse, human, dog, and chicken (inferred from mouse homologs).
Where:
  MESP2:RIPPLY2 gene = complex of RIPPLY2 gene, MESP2
Next: step 4

Step 4: Expression of RIPPLY2 in presomitic mesoderm
Reaction: RIPPLY2 gene -> RIPPLY2
Compartment: nucleoplasm
Positive regulators: MESP2:RIPPLY2 gene (active unit: MESP2)
RIPPLY2 is expressed in the rostral portions of prospective somites S0 and S-1 (inferred from mouse embryos) where its expression is directly activated by MESP2 (inferred from mouse homologs). S0 is the next forming somite and S-1 is the region of paraxial mesoderm that will form a somite after S0. In the S0 and S-1 region, unsegmented, immature mesoderm transitions to segmented, differentiating somites.
Next: step 5

Step 5: RIPPLY2 binds TBX6 and recruits the 26S proteasome
Reaction: RIPPLY2 + TBX6 + 26S proteasome -> TBX6:RIPPLY2:26S proteasome
Compartment: nucleoplasm
RIPPLY2 inhibits TBX6 activity post-translationally (inferred from mouse homologs) by binding TBX6 and recruiting the proteasome to degrade TBX6 (inferred from mouse homologs). TBX6 is ubiquitinated by an unknown mechanism prior to degradation (inferred from mouse homologs).
Where:
  26S proteasome = complex of 20S CP, 19S regulatory particle
  20S CP = complex of 2 20S CP outer ring, 2 20S CP inner ring
  20S CP outer ring = complex of PSMA4, PSMA2, PSMA6, PSMA7, PSMA1, PSMA3, PSMA5
  20S CP inner ring = complex of PSMB6, PSMB2, PSMB5, PSMB3, PSMB1, PSMB7, PSMB4
  19S regulatory particle = complex of 19S RP base, 19S RP lid
  19S RP base = complex of PSMC2:PSMC1:PSMD2, PSMD1, RPT3:RPT6, RPT5:RPT4, ADRM1
  PSMC2:PSMC1:PSMD2 = complex of PSMD2, RPT1:RPT2
  RPT1:RPT2 = complex of PSMC1, PSMC2
  RPT3:RPT6 = complex of PSMC5, PSMC4
  RPT5:RPT4 = complex of PSMC6, PSMC3
  19S RP lid = complex of PSMD8, LP2
  LP2 = complex of 19S RP LP3, 19S RP Lid Module 1
  19S RP LP3 = complex of SEM1, PSMD3, PSMD6
  19S RP Lid Module 1 = complex of RPN8:RPN5:RPN9:RPN11, PSMD11
  RPN8:RPN5:RPN9:RPN11 = complex of PSMD7, PSMD13, PSMD12, PSMD14
  TBX6:RIPPLY2:26S proteasome = complex of RIPPLY2, TBX6, 26S proteasome
Follows, from another pathway: Expression of TBX6 in paraxial mesoderm (in Formation of paraxial mesoderm)

Step 6: MESP2 binds the EPHA4 gene
Reaction: MESP2 + EPHA4 gene -> MESP2:EPHA4 gene
Compartment: nucleoplasm
MESP2 binds conserved E-box elements in an enhancer upstream of the EPHA4 transcription start site (inferred from mouse homologs). In mouse embryos, Mesp2 is expressed in the rostral half of prospective somites and activates expression of the Epha4 gene (Nakajima et al. 2006), which encodes an Eph receptor involved in signaling the formation of the somite boundary through an interaction with an ephrin on an adjacent cell.
Where:
  MESP2:EPHA4 gene = complex of MESP2, EPHA4 gene
Evidence (PubMed): 16728472
Next: step 7

Step 7: Expression of EPHA4 in presomitic mesoderm
Reaction: EPHA4 gene [nucleoplasm] -> EPHA4 [plasma membrane]
Positive regulators: MESP2:EPHA4 gene [nucleoplasm] (active unit: MESP2)
EPHA4 is expressed in the rostral halves of somites (inferred from mouse embryos) where it appears to play a role in the determination of somite boundaries through interaction with an Ephrin on an adjacent cell (inferred from zebrafish embryos in Durbin et al. 1998, Barrios et al. 2003 and from chicken embryos in Glazier et al. 2008). Expression of EPHA4 is directly activated by MESP2, which shows the same expression pattern (inferred from mouse homologs).
Evidence (PubMed): 13678588, 18023729, 9765210

Step 8: LEF1:CTNNB1, NICD1 (NOTCH1) and TBX6 bind the HES7 gene in presomitic mesoderm
Reaction: HES7 gene + TBX6 + RBPJ + LEF1:CTNNB1 + NOTCH1(1754-2555) -> LEF1:CTNNB1:TBX6:RBPJ:NICD1:HES7 gene
Compartment: nucleoplasm
TBX6 binds upstream of the transcription start site of the Hairy and enhancer of split 7 (HES7) gene (inferred from mouse homologs). LEF1:CTNNB1 from WNT signaling and the NOTCH intracellular domain (NICD) complexed with RBPJ also bind the HES7 promoter and activate transcription (inferred from mouse homologs). HES7 encodes a repressor of transcription that, by binding and inhibiting its own expression, is cyclically expressed during somitogenesis.
Where:
  LEF1:CTNNB1 = complex of LEF1, CTNNB1
  LEF1:CTNNB1:TBX6:RBPJ:NICD1:HES7 gene = complex of HES7 gene, TBX6, LEF1:CTNNB1, RBPJ:NICD1
  RBPJ:NICD1 = complex of RBPJ, NOTCH1(1754-2555)
Follows, from another pathway: Expression of TBX6 in paraxial mesoderm (in Formation of paraxial mesoderm)
Next: step 9

Step 9: Expression of HES7 in presomitic mesoderm
Reaction: HES7 gene -> HES7
Compartment: nucleoplasm
Positive regulators: LEF1:CTNNB1:TBX6:RBPJ:NICD1:HES7 gene
Negative regulators: HES7:LEF1:CTNNB1:TBX6:RBPJ:NICD1:HES7 gene
The NOTCH1 intracellular domain (NICD from NOTCH signaling) complexed with RBPJ, LEF1:CTNNB1 from WNT signaling, and TBX6 activate expression of the transcription repressor HES7 specifically in presomitic mesoderm (inferred from mouse homologs). HES7 represses its own expression by binding E-box sequences in its promoter, which causes oscillatory expression during somitogenesis (inferred from the mouse homolog).
Where:
  HES7:LEF1:CTNNB1:TBX6:RBPJ:NICD1:HES7 gene = complex of HES7 gene, TBX6, LEF1:CTNNB1, HES7, RBPJ:NICD1
Next: step 10, step 15

Step 10: HES7 binds the HES7 gene
Reaction: HES7 + LEF1:CTNNB1:TBX6:RBPJ:NICD1:HES7 gene -> HES7:LEF1:CTNNB1:TBX6:RBPJ:NICD1:HES7 gene
Compartment: nucleoplasm
Hairy and enhancer of split 7 (HES7) protein binds its own promoter and represses activation of HES7 expression by NOTCH signaling (inferred from mouse homologs). This autorepression provides a mechanism for oscillatory expression of HES7 during somite formation.

Step 11: MSGN1 binds the DLL3 gene in presomitic mesoderm
Reaction: MSGN1 + DLL3 gene -> MSGN1:DLL3 gene
Compartment: nucleoplasm
Mesogenin1 (MSGN1) binds upstream of the Delta-like 3 (DLL3) coding region (inferred from mouse homologs). DLL3 encodes a ligand of NOTCH that is normally inhibitory but may show more complex regulation of NOTCH during somitogenesis (inferred from mouse embryos in Bochter et al. 2022).
Where:
  MSGN1:DLL3 gene = complex of MSGN1, DLL3 gene
Evidence (PubMed): 35429490
Follows, from another pathway: Expression of MSGN1 in paraxial mesoderm (in Formation of paraxial mesoderm)
Next: step 12

Step 12: Expression of DLL3 in presomitic mesoderm
Reaction: DLL3 gene [nucleoplasm] -> DLL3 [endosome membrane]
Positive regulators: MSGN1:DLL3 gene [nucleoplasm] (active unit: MSGN1)
MSGN1 binds and activates transcription of the DLL3 gene in presomitic mesoderm (inferred from mouse homologs). DLL3 is a ligand of NOTCH that is normally inhibitory, however, in mice, loss of Dll3 in presomitic mesoderm paradoxically causes a reduction in Notch signaling (Bochter et al. 2022).
Evidence (PubMed): 35429490
Follows, from another pathway: Expression of MSGN1 in paraxial mesoderm (in Formation of paraxial mesoderm)

Step 13: RBPJ:NICD1 and MSGN1 bind the LFNG gene
Reaction: MSGN1 + RBPJ:NICD1 + LFNG gene -> RBPJ:NICD1:MSGN1:LFNG gene
Compartment: nucleoplasm
Mesogenin1 (MSGN1) binds the upstream regulatory region of the Lunatic fringe (LFNG) gene (inferred from mouse homologs). MSGN1 binds both the block A conserved promoter element that regulates expression in the posterior presomitic mesoderm and the block B conserved element that regulates expression in the anterior presomitic mesoderm (inferred from mouse homologs). RBPJ and the Notch intracellular domain (NICD) fragment produced by NOTCH1 signaling bind the block A conserved element (inferred from mouse homologs).
Where:
  RBPJ:NICD1:MSGN1:LFNG gene = complex of MSGN1, RBPJ:NICD1, LFNG gene
Follows, from another pathway: Expression of MSGN1 in paraxial mesoderm (in Formation of paraxial mesoderm)
Next: step 14, step 15

Step 14: Expression of LFNG in presomitic mesoderm
Reaction: LFNG gene [nucleoplasm] -> LFNG [Golgi membrane]
Positive regulators: RBPJ:NICD1:MSGN1:LFNG gene [nucleoplasm]
Negative regulators: HES7:RBPJ:NICD1:MSGN1:LFNG gene [nucleoplasm]
The Lunatic fringe (LFNG) gene shows oscillatory expression in paraxial mesoderm during somitogenesis. WNT signaling activates transcription of LFNG via binding of LEF1:CTNNB1 (LEF1:beta-catenin) to the promoter of the LFNG gene (inferred from mouse homologs). Mesogenin (MSGN1), which is regulated by Notch, also binds the LFNG promoter and activates transcription (inferred from mouse homologs). Hairy and enhancer of split 7 (HES7) directly represses LFNG expression (inferred from mouse homologs in Bessho et al. 2003). HES7 represses its own expression and is therefore expressed in an oscillatory manner (inferred from mouse homologs in Bessho et al. 2003). LFNG represses NOTCH signaling through an uncharacterized mechanism to produce cyclic NOTCH signaling (inferred from chicken embryos in Dale et al. 2003), LFNG expression regulated by both HES7 and NOTCH is therefore also oscillatory (inferred from mouse homologs).
LFNG encodes a glycotransferase that glycosylates NOTCH1 and normally enhances NOTCH signaling. LFNG repression of NOTCH signaling may be indirect, perhaps by modulating the activity of the NOTCH antagonist DLL3, which is also glycosylated by LFNG (inferred from mouse homologs in Bochter et al. 2022).
Where:
  HES7:RBPJ:NICD1:MSGN1:LFNG gene = complex of MSGN1, HES7, RBPJ:NICD1, LFNG gene
Evidence (PubMed): 12783854, 35429490, 12529645

Step 15: HES7 binds the LFNG gene
Reaction: RBPJ:NICD1:MSGN1:LFNG gene + HES7 -> HES7:RBPJ:NICD1:MSGN1:LFNG gene
Compartment: nucleoplasm
The Hairy and enhancer of split 7 (HES7) protein binds the promoter of the Lunatic fringe (LFNG) gene and represses activation of LFNG by NOTCH signaling (inferred from mouse homologs). Oscillatory expression of HES7 (inferred from the mouse homolog in Bessho et al. 2001) and repression of NOTCH signaling by LFNG (inferred from chicken homologs in Dale et al. 2003) cause oscillatory expression of LFNG during somite formation.
Evidence (PubMed): 12783854, 12529645

Step 16: MSGN1 and LEF1:CTNNB1 bind the DLL1 gene in presomitic mesoderm
Reaction: MSGN1 + LEF1:CTNNB1 + DLL1 gene -> MSGN1:LEF1:CTNNB1:DLL1 gene
Compartment: nucleoplasm
LEF1 and CTNNB1 (beta-catenin) activated by WNT signaling bind the 5' region of the Delta-like 1 (DLL1) gene, which encodes an activating ligand of NOTCH signaling (inferred from mouse homologs). Mesogenin (MSGN1) binds upstream of the DLL1 coding region (inferred from mouse homologs).
Where:
  MSGN1:LEF1:CTNNB1:DLL1 gene = complex of MSGN1, LEF1:CTNNB1, DLL1 gene
Follows, from another pathway: Expression of MSGN1 in paraxial mesoderm (in Formation of paraxial mesoderm); Beta-catenin displaces TLE:HDAC1 from TCF/LEF (in Formation of the beta-catenin:TCF transactivating complex)
Next: step 17

Step 17: Expression of DLL1 in presomitic mesoderm
Reaction: DLL1 gene [nucleoplasm] -> DLL1 [plasma membrane]
Positive regulators: MSGN1:LEF1:CTNNB1:DLL1 gene [nucleoplasm]
Delta-like 1 (DLL1), an activating ligand of NOTCH, is expressed in paraxial (presomitic) mesoderm and then becomes confined to caudal halves of somites during somitogenesis (inferred from the mouse homolog). Expression of DLL1 is activated by WNT signaling in paraxial mesoderm via LEF1, which binds multiple sites in the DLL1 promoter and recruits beta-catenin (CTNNB1) (inferred from mouse homologs). MSGN1 binds upstream of the DLL1 coding region and activates transcription during somite formation (inferred from mouse homologs).
Follows, from another pathway: Expression of MSGN1 in paraxial mesoderm (in Formation of paraxial mesoderm)

Step 18: MSGN1 binds the NOTCH1 gene
Reaction: MSGN1 + NOTCH1 gene -> MSGN1:NOTCH1 gene
Compartment: nucleoplasm
WNT3A signaling activates the Mesogenin1 (MSGN1) gene via the binding of LEF1:CTNNB1 (LEF1:beta-catenin) to the promoter of the MSGN1 gene (inferred from mouse homologs). MSGN1 then binds the promoter of the NOTCH1 gene (inferred from mouse homologs).
Where:
  MSGN1:NOTCH1 gene = complex of MSGN1, NOTCH1 gene
Follows, from another pathway: Expression of MSGN1 in paraxial mesoderm (in Formation of paraxial mesoderm)
Next: step 19

Step 19: Expression of NOTCH1 in paraxial mesoderm
Reaction: NOTCH1 gene [nucleoplasm] -> NOTCH1 [endoplasmic reticulum membrane]
Positive regulators: MSGN1:NOTCH1 gene [nucleoplasm] (active unit: MSGN1)
Mesogenin1 (MSGN1) binds the NOTCH1 gene and activates transcription in presomitic mesoderm, that is, paraxial mesoderm prior to formation of somites (inferred from mouse homologs).

Participating genes (45): ADRM1, CTNNB1, DLL1, DLL3, EPHA4, HES7, LEF1, LFNG, MESP2, MSGN1, NOTCH1, PSMA1, PSMA2, PSMA3, PSMA4, PSMA5, PSMA6, PSMA7, PSMB1, PSMB2, PSMB3, PSMB4, PSMB5, PSMB6, PSMB7, PSMC1, PSMC2, PSMC3, PSMC4, PSMC5, PSMC6, PSMD1, PSMD11, PSMD12, PSMD13, PSMD14, PSMD2, PSMD3, PSMD6, PSMD7, PSMD8, RBPJ, RIPPLY2, SEM1, TBX6